Riboflavin biosynthesis in Streptomyces avermitilis (strain ATCC 31267 / DSM 46492 / JCM 5070 / NBRC 14893 / NCIMB 12804 / NRRL 8165 / MA-4680)

Class: Cofactor biosynthesis

Sub-pathway: riboflavin from 2-hydroxy-3-oxobutyl phosphate and 5-amino-6-(D-ribitylamino)uracil
Step 1 of 2: 6,7-dimethyl-8-ribityllumazine synthase, gene ribH (SAV_6905), UniProt Q827L9, EC 2.5.1.78
  (2S)-2-hydroxy-3-oxobutyl phosphate + 5-amino-6-(D-ribitylamino)uracil = 6,7-dimethyl-8-(1-D-ribityl)lumazine + phosphate + 2 H2O + H(+) [RHEA:26152]
  Function: Catalyzes the formation of 6,7-dimethyl-8-ribityllumazine by condensation of 5-amino-6-(D-ribitylamino)uracil with 3,4-dihydroxy-2-butanone 4-phosphate. This is the penultimate step in the biosynthesis of riboflavin.
  Evidence for the pathway: by sequence model
